tRNA N6-(3-methylbut-2-en-1-yl)-2-(methylsulfanyl)adenosine37,donor:oxygen 4-oxidoreductase (trans-hydroxylating)
KEGG reaction R12676

## Equation
2-Methylthio-N6-dimethylallyladenine in tRNA + Reduced acceptor + Oxygen <=> N6-[(2E)-4-Hydroxy-3-methylbut-2-en-1-yl]-2-(methylsulfanyl)adenine in tRNA + Acceptor + H2O

## Compounds
H2O (C00001, H2O)
Oxygen (C00007, O2)
Acceptor (C00028)
Reduced acceptor (C00030)
2-Methylthio-N6-dimethylallyladenine in tRNA (C20753, C16H24N5O7PS(C5H8O6PR)n(C5H8O6PR)n)
N6-[(2E)-4-Hydroxy-3-methylbut-2-en-1-yl]-2-(methylsulfanyl)adenine in tRNA (C22324, C16H24N5O8PS(C5H8O6PR)n(C5H8O6PR)n)

## Enzymes
tRNA 2-(methylsulfanyl)-N6-isopentenyladenosine37 hydroxylase (EC 1.14.99.69)
